Reaction: pyrophosphate:microsomal-membrane-protein O-phosphotransferase
KEGG reaction R04312

Equation
Diphosphate + Microsomal-membrane protein <=> Orthophosphate + O-Phospho-microsomal-membrane protein

Compounds
  Orthophosphate (C00009, H3PO4)
  Diphosphate (C00013, H4P2O7)
  Microsomal-membrane protein (C03788, C4H6N2O3R2)
  O-Phospho-microsomal-membrane protein (C04391, C4H7N2O6PR2)

Substrate-product pairs
  Microsomal-membrane protein / O-Phospho-microsomal-membrane protein (RC00017)

Enzymes
  triphosphate---protein phosphotransferase (EC 2.7.99.1)
